Organism: Bos taurus
Type: enzyme
General function: Involved in nucleic acid binding

## Associated metabolites
trans-Aconitic acid

Protein: Zinc finger protein 577 (gene ZNF577, UniProt A1L563, BMDBP01659)